Barium
Gallus gallus, Comparative Toxicogenomics Database, MeSH D001464

Interactions in context:
- Barium promotes the reaction [Acetylcholine results in increased activity of CHRNA7 protein] (PMID 16533908)
- F2RL1 protein affects the reaction [1-oleoyl-2-acetoyl-sn-glycerol results in increased transport of Barium] (PMID 16123040)
- F2RL1 protein affects the reaction [Thapsigargin results in increased transport of Barium] (PMID 16123040)
